Organism: Paraburkholderia xenovorans (strain LB400)

Sub-pathway: isopentenyl diphosphate from 1-deoxy-D-xylulose 5-phosphate
Step 1 of 6: 1-deoxy-D-xylulose 5-phosphate reductoisomerase, gene dxr (Bxeno_A2729), UniProt Q13XC2, EC 1.1.1.267
  1-deoxy-D-xylulose 5-phosphate + NADPH + H(+) => 2-C-methyl-D-erythritol 4-phosphate + NADP(+) [RHEA:13717]
  Cofactors: Mg(2+), Mn(2+)
  Evidence for the pathway: by sequence model
Step 2 of 6: 2-C-methyl-D-erythritol 4-phosphate cytidylyltransferase, gene ispD (Bxeno_A2120), UniProt Q13Z31, EC 2.7.7.60
  2-C-methyl-D-erythritol 4-phosphate + CTP + H(+) = 4-CDP-2-C-methyl-D-erythritol + diphosphate [RHEA:13429]
  Function: Catalyzes the formation of 4-diphosphocytidyl-2-C-methyl-D-erythritol from CTP and 2-C-methyl-D-erythritol 4-phosphate (MEP).
  Evidence for the pathway: by sequence model
Step 3 of 6: 4-diphosphocytidyl-2-C-methyl-D-erythritol kinase, gene ispE (Bxeno_A0330), UniProt Q145X1, EC 2.7.1.148
  4-CDP-2-C-methyl-D-erythritol + ATP = 4-CDP-2-C-methyl-D-erythritol 2-phosphate + ADP + H(+) [RHEA:18437]
  Function: Catalyzes the phosphorylation of the position 2 hydroxy group of 4-diphosphocytidyl-2C-methyl-D-erythritol.
  Evidence for the pathway: by sequence model
Step 4 of 6: 2-C-methyl-D-erythritol 2,4-cyclodiphosphate synthase, gene ispF (Bxeno_A2121), UniProt Q13Z30, EC 4.6.1.12
  4-CDP-2-C-methyl-D-erythritol 2-phosphate = 2-C-methyl-D-erythritol 2,4-cyclic diphosphate + CMP [RHEA:23864]
  Cofactors: a divalent metal cation
  Function: Involved in the biosynthesis of isopentenyl diphosphate (IPP) and dimethylallyl diphosphate (DMAPP), two major building blocks of isoprenoid compounds. Catalyzes the conversion of 4-diphosphocytidyl-2-C-methyl-D-erythritol 2-phosphate (CDP-ME2P) to 2-C-methyl-D-erythritol 2,4-cyclodiphosphate (ME-CPP) with a corresponding release of cytidine 5-monophosphate (CMP).
  Evidence for the pathway: by sequence model

Pathway: isopentenyl diphosphate biosynthesis via DXP pathway (isoprenoid biosynthesis) in Paraburkholderia xenovorans (strain LB400).
